An enzyme class
Reactions measured:
- NADP+ + 5-Amino-6-(5'-phosphoribitylamino)uracil <-> H+ + NADPH + 5-Amino-6-(5'-phosphoribosylamino)uracil
- NADH + H+ + 5-Amino-6-(5'-phosphoribosylamino)uracil <-> NAD+ + 5-Amino-6-(5'-phosphoribitylamino)uracil

EC 1.1.1.193, 5-amino-6-(5-phosphoribosylamino)uracil reductase (SABIO-RK enzyme)
Other names: 5-amino-6-(5-phospho-D-ribitylamino)uracil:NADP+ 1'-oxidoreductase; aminodioxyphosphoribosylaminopyrimidine reductase
Class: Oxidoreductases > Acting on the CH-OH group of donors > With NAD(+) or NADP(+) as acceptor